RABIF (Homo sapiens): relations recorded in Comparative Toxicogenomics Database
This database curates links between chemicals and genes. Its gene-to-gene pairs are inferred by rule, often only because both genes are linked to the same chemical, so the cited papers may not show a direct effect.

RABIF is affected by CGP 52608 [PMID 28238834]; Lactic Acid [PMID 30851411]; N(alpha)-methyl-L-tryptophan [PMID 31054353]; Vincristine [PMID 23649840]; benzo[a]pyrene [PMID 22316170, 27901495]; butanal [PMID 26079696]; diethylstilbestrol [PMID 36621641]; doxorubicin [PMID 29803840]; ivermectin [PMID 32959892]; leflunomide [PMID 28988120]; methylmercury chloride [PMID 23458150, 28001369]; nickel atom [PMID 25583101]; paracetamol [PMID 21420995]; urethane [PMID 28818685]; valproic acid [PMID 29154799].
RABIF is in a complex with RORA.